Alpha-glucosidase MAL32 (MAL32, YBR299W, UniProt P38158); also called Maltase

Organism: Saccharomyces cerevisiae S288C
EC: 3.2.1.20
General function: Involved in catalytic activity
Specific function: Hydrolysis of terminal, non-reducing (1->4)- linked alpha-D-glucose residues with release of alpha-D-glucose

Reactions
Maltose + water => D-Glucose

Pathways
Starch and sucrose metabolism (PW002481); Galactose metabolism (ec00052); Starch and sucrose metabolism (ec00500)

Metabolites
Alpha-D-Glucose; D-Glucose; Maltose; water

Gene Ontology
Function: binding; ion binding; cation binding; catalytic activity
Process: primary metabolic process; carbohydrate metabolic process; metabolic process

References
PMID 7483839, PMID 7813418, PMID 14562106